Apc2: innate immunity interactions
Curated in InnateDB. Organism: Mus musculus.

Apc2 interacts with Hdac1 (physical association; Apc2 dna). chromatin immunoprecipitation assays, stem cell, blastocyst, PMID 16940178
Hdac2 interacts with Apc2 (physical association; Apc2 dna). chromatin immunoprecipitation assays, stem cell, blastocyst, PMID 16940178